A KEGG ortholog group

[Pathways]
  Biofilm formation - Escherichia coli (map02026)

[Functional classification]
  KEGG Orthology (KO) > Brite Hierarchies > RNA family > Non-coding RNAs
  Non-coding RNAs > Other prokaryotic RNA > Small regulatory RNA

This ortholog is small regulatory RNA McaS.
KEGG ortholog K21091
Symbol: mcaS

[Genes in model organisms]
  Escherichia coli K-12 MG1655: mcaS

[References]
  Thomason MK et al. A small RNA that regulates motility and biofilm formation in response to changes in nutrient availability in Escherichia coli. Mol Microbiol 84:17-35 (2012) doi:10.1111/j.1365-2958.2012.07965.x
